Reaction: Reduced acceptor (MNXM1102419) + an aldehyde (MNXM277) = Primary alcohol (MNXM730356) + Acceptor (MNXM8975)
Not balanced or not checked.

The same reaction in each source database:
- KEGG: Primary alcohol + Acceptor <=> Aldehyde + Reduced acceptor

Names: primary alcohol:acceptor oxidoreductase; alkan-1-ol dehydrogenase (acceptor)
EC numbers: 1.1.99.20 (alkan-1-ol dehydrogenase (acceptor))
Source identifiers: KEGG R00639
MetaNetX MNXR106619
